Type: peptide, approved drug

Targets:
- GnRH1 receptor [Gnrhr] (agonist, full agonist; pEC50 9.3-10.1; mouse; PMID 26774084)
- GnRH1 receptor [GNRHR] (agonist, full agonist, selective; pKd 9.5-10.4; human; PMID 26398856, 26774084)
- GnRH1 receptor [GNRHR] (agonist, full agonist, selective; pKi 9.4-10.0; human; PMID 26398856)
- GnRH1 receptor [GNRHR] (agonist, full agonist, selective; pEC50 10.5; human; PMID 26774084)

Ligand: buserelin